# hsa-miR-6751-3p

Organism: Homo sapiens
Source: miRTarBase
Content: experimentally tested microRNA to target interactions; genes are those of the organism named

Weak evidence from HITS-CLIP, PMID 19536157 (17):
ANKRD18A, ATP9A, CBLL1, CD109, CHMP3, CORO1C, CYB5R4, NPTX2, OTUD4, PAQR7, RNF103-CHMP3, RXFP4, SLC9A8, SYNJ2BP, TBC1D10B, VKORC1, XPOT

Weak evidence from HITS-CLIP, PMID 21572407 (1):
- RAI1 (retinoic acid induced 1)

Weak evidence from HITS-CLIP, PMID 23313552 (7):
- CYB561 (cytochrome b561)
- GFPT1 (glutamine--fructose-6-phosphate transaminase 1)
- GTF3C4 (general transcription factor IIIC subunit 4)
- RREB1 (ras responsive element binding protein 1)
- TAX1BP3 (Tax1 binding protein 3)
- TEX261 (testis expressed 261)
- ZNF107 (zinc finger protein 107)

Weak evidence from HITS-CLIP, PMID 23706177 (2):
- MUC20 (mucin 20, cell surface associated)
- ZNF852 (zinc finger protein 852)

Weak evidence from HITS-CLIP, PMID 23824327 (14):
ABI2, CCL22, CPXM2, GRWD1, ISG20L2, KLHL21, KRTAP5-9, PFKM, QSOX2, TEX9, TOMM20, TRUB2, ZNF175, ZNF512B

Weak evidence from HITS-CLIP, PMID 27418678 (1):
ZXDA

Weak evidence from HITS-CLIP, PMID 28735896 (1):
APLN

Weak evidence from PAR-CLIP, PMID 20371350 (5):
PCARE, DNAJC10, TRIB1, FADS6, ZBTB18

Weak evidence from PAR-CLIP, PMID 21572407 (3):
- PIP5K1C (phosphatidylinositol-4-phosphate 5-kinase type 1 gamma)
- UBE2Z (ubiquitin conjugating enzyme E2 Z)
- LUZP1 (leucine zipper protein 1)

Weak evidence from PAR-CLIP, PMID 22012620 (7):
CCND2, TAB3, PATE2, PLA2G4D, PKP1, GRIN2B, FAM168B

Weak evidence from PAR-CLIP, PMID 22100165 (1):
OAS2

Weak evidence from PAR-CLIP, PMID 22291592 (2):
KREMEN1, RGS11

Weak evidence from PAR-CLIP, PMID 23446348 (13):
AP3S2, ARPIN-AP3S2, MTRNR2L6, KCNK6, KPNA3, CAMSAP1, TP53INP2, MFN2, SLC67A2, PFN2, TCF23, GATAD2B, IRF4

Weak evidence from PAR-CLIP, PMID 23592263 (2):
BTG2 TDRKH

Weak evidence from PAR-CLIP, PMID 23708386 (1):
USP46

Weak evidence from PAR-CLIP, PMID 26701625 (5):
FBRS, NFIX, NKD1, NUP62, PWWP3A

Weak evidence from PAR-CLIP, PMID 27292025 (5):
FBXO33 PER1 CELF1 RAB42 RNF24
